Immune activating and suppressive effects of DNA double-strand break (DSB) signalling
From checkpoint to checkpoint: DNA damage ATR/Chk1 checkpoint signalling elicits PD-L1 immune checkpoint activation. Kent W. Mouw, et al. Br J Cancer. 2018 Apr 3;118(7):933-935. PMC5931110, F1

Immune activating and suppressive effects of DNA double-strand break (DSB) signalling. DSBs created by damaging agents such as ionizing radiation activate a network of signalling pathways that balance the host immune response. If repaired using an error-prone pathway such as non-homologous end joining (NHEJ) or alternative end joining, DSBs can result in somatic mutations that act as neoantigens. DNA damage can also activate the innate immune system via the STING pathway. DSB-mediated immune activation is balanced by concomitant inhibitory signalling, including upregulation of PD-L1 expression. Sato et al. show that DNA damage signalling via the checkpoint kinases ATM, ATR, and Chk1 drive PD-L1 expression on tumour cells via STAT1/STAT3/IRF3 activation

Automatic matches of the figure's words to Homo sapiens gene names (unchecked): EXO1, ATM, ATR, IRF1
